Relations of Homo sapiens trans-3-hydroxy-L-proline zwitterion in HumanCyc, through Pathway Commons
The pairs below are inferred automatically from reactions and complexes. Any citations are for those, not for the pair itself.

trans-3-hydroxy-L-proline zwitterion is used to produce 1-pyrroline-2-carboxylate.